Curated chemical-gene interactions, Comparative Toxicogenomics Database
Organism: Rattus norvegicus

The compound results in increased expression of mRNA:
- A2m, A3galt2, Abca1, Abcb4, Abcd1, Abra, Abraxas1, Acad11, Acadvl, Acd, Acot1, Acot2, Acp5, Acrbp, Acsl3, Actn1, Actr1b, Acvr1, Adamts1, Adamts9, Adap2, Adgra3, Adgre1, Adipor1, Adm, Adora2a, Adpgk, Adrb1, Aebp1, Aff4, Agpat2, Agpat3, Agtrap, Ak2, Akap17a, Akap5, Akirin1, Akr1b15, Aldh16a1, Aldh1l2, Aldh7a1, Alg5, Alkbh5, Alox12, Alox5ap, Alpk3, Amigo3, Ampd3, Anapc10, Ankrd13a, Ankrd50, Anks1a, Ano6, Anp32b, Anp32e, Anpep, Anxa2, Anxa3, Anxa4, Anxa5, Anxa7, Apbb1ip, Aph1a, Apobec1, Sh2b2, Aqp4, Araf, Arap3, Arc, Arf4, Arf6, Arfip1, Arhgap17, Arhgap22, Arhgap24, Arhgap25, Arhgap27, Arhgap33, Arhgdia, Arhgef12, Arhgef40, Arid5a, Arid5b, Arih1, Arih2, Ark2c, Arl11, Arl4a, Arl5c, Armc8, Arpc1b, Arpp21, Arrdc1, Ascc2, Ascl1, Asf1a, Asmtl, Aspg, Atf3, Atf4, Atf7, Atg16l1, Atoh7, Atp2c1, Atp9b, Aurka, Aven, Axin1, B4galt1, B4galt5, Bag3, Batf3, Baz1a, Bcat1, Bcl2l12, Bcl6b, Bcl7c, Bdnf, Bfar, Bgn, Bhlhe41, Blnk, Bmp1, Bmp2, Brd4, Brms1, Hgh1, Brwd1, Bst1, Btaf1, Btg1, Btg2, Bzw1, C1qa, C1qb, C1qc, C1ql1, C1qtnf5, C2, C3, C5ar1, Cacnb4, Cacybp, Calca, Capg, Card11, Card9, Carhsp1, Cars1, Cartpt (PMID 19281266)
- Casp3, Casp7, Cav1, Cavin3, Cbfb, Nfyb, Cbln1, Cbr3, Ccdc102a, Ccdc8, Ccdc86, Ccdc93, Cckbr, Ccl3, Ccl4, Ccl6, Ccn1, Ccna2, Ccnb1, Ccnb2, Ccnd1, Ccnf, Ccnk, Ccnl1, Ccr5, Cd14, Cd151, Cd24, Cd248, Cd276, Cd300a, Cd38, Cd40, Cd44, Cd53, Cd63, Cd82, Cd83, Cd86, Cd8a, Cd9, Cd93, Cdadc1, Cdc20, Cdc42se1, Cdc45, Cdca8, Cdh2, Cdh22, Cdk1, Cdk12, Cdk2, Cdkn1a, Cdkn2c, Cdkn3, Cebpb, Cebpz, Celsr1, Cenpb, Cenpn, Cenpw, Arap1, Cep57l1, Cfl1, Ch25h, Chac1, Chi3l1, Chka, Chordc1, Chrdl1, Chrne, Chst2, Chsy1, Chtf18, Cib2, Cic, Cish, Cited2, Ckb, Cks2, Clec4a3, Clic4, Cln5, Clvs2, Cmklr1, Cmtm3, Cmtm6, Cmtm7, Cndp1, Cnn1, Cnn3, Cnnm1, Cnppd1, Col12a1, Col13a1, Col15a1, Col16a1, Col4a1, Col5a3, Col6a2, Col6a3, Col7a1, Colgalt1, Coq10b, Coq8b, Coro1a, Coro1b, Cox18, Cox6b2, Cp, Cpg1, Cpped1, Cpt2, Cpxm1, Creg1, Crem, Crh, Crhbp, Crispld2, Crlf2, Crtap, Cry2, Cryab, Csf1, Csf1r, Csf3r, Csk, Csnk1a1, Csrnp1, Csrnp3, Cstf2, Ctbs, Ctdp1, Ctf1, Cth, Ctla2a, Ctnna1, Ctrb1, Ctsa, Ctsb, Ctsc, Ctsd, Ctsf, Ctsk, Ctsl, Ctsz, Cttnbp2nl, Ctu2, Cux1, Cwc25, Cx3cr1 (PMID 19281266)
- Cxcl1, Cxcl16, Cyb5b, Cyb5r3, Cyba, Cycs, Cyp26b1, Cyp2j10, Cyp4v3, Cyp7b1, Dag1, Dap, Dazap1, Dclk1, Dctn4, Dcun1d5, Ddah2, Ddit3, Ddr1, Ddx39a, Ddx51, Decr1, Dennd2c, Derl1, Des, Dgcr6, Dio2, Dip2b, Dkc1, Dll4, Dmp1, Dnajb1, Dnajc9, Dnali1, Dnase2, Dnmbp, Dock8, Dok1, Dph2, Dpp7, Dram1, Dstn, Dtna, Dtx3l, Dtx4, Dusp1, Dusp26, Dusp4, Dusp5, Dyrk2, E2f5, Eci3, Ecm1, Ect2, Edem1, Edem2, Eef1d, Efemp2, Efhd2, Efnb1, Egln2, Egr1, Egr2, Egr3, Egr4, Ehd2, Ehd4, Eif1, Eif3l, Eif4e2, Eif4ebp1, Eif4g1, Eif5a, Elavl1, Elk3, Ell2, Elmo1, Eln, Eloa, Elp5, Emb, Emd, Emilin1, Emp1, Emp2, Emp3, Emx2, Enah, Enc1, Entpd1, Entpd2, Epb41, Epb41l2, Epha2, Eprs1, Epsti1, Erp29, Erp44, Esam, Etf1, Etnk2, Ets1, Etv3, Eva1b, Ext1, Eya2, Ezh2, Ezr, F10, Fabp5, Fabp7, Fam107b, Fam149a, Fam167a, Fam180a, Fam72a, Sack1d, Fam89a, Farp1, Fas, Fbl, Fblim1, Fbln1, Fbln2, Fbln5, Fbxl3, Fbxo2, Fbxo30, Fbxo33, Fbxo4, Fcgr2b, Fcgr2a, Fcgrt, Fcrl2, Fermt3, Fezf2, Fgd2, Fgf2, Fgf9, Fgfrl1, Fgl2, Fhip1b, Fhl3, Fitm1, Fkbp10, Fkbp11, Fkbp7, Fli1, Flnb, Flnc (PMID 19281266)
- Fnta, Folr2, Fos, Fosl1, Fosl2, Foxm1, Frmd8, Fstl3, Ftl1, Fuca1, Fundc2, Furin, Fut4, Fxyd2, Fxyd5, Fyn, Fyttd1, Gabarap, Gadd45a, Gadd45b, Gadd45g, Gal, Galnt1, Galnt4, Galnt7, Galr2, Gbp2, Gch1, Gcnt2, Gem, Gfap, Ggta1, Ghsr, Gimap5, Gja1, Gja5, Gla, Glb1, Gldc, Glipr2, Glis1, Glis2, Gls2, Gltp, Glul, Gmeb2, Gmfg, Gmip, Gmnn, Gmpr, Gmps, Gna15, Gnai2, Gnai3, Gnas, Gng12, Gng5, Gnl2, Gns, Gorab, Gpr19, Gpr4, Gpr88, Gprc5a, Gpx3, Gpx7, Grifin, Grn, Gsap, Gsn, Gsto2, Gtse1, Gusb, Hm13, H19, H1f0, H2bc8, H3f3b, Hadh, Hbegf, Hck, Hcls1, Hcrt, Hdac1, Hectd2, Hexa, Hexb, Hhex, Hk2, RT1-DMa, RT1-DMb, Hmga1, Hmgcr, Hmox1, Hnrnpd, Hnrnpdl, Homer1, Hopx, Hsd17b7, Hsf2bp, Hspa12b, Hspa1b, Hspa2, Hspa4, Hspa9, Hspb8, Hspg2, Htr4, Htra3, Htt, Icam1, Id1, Idi1, Ier2, Ier3, Ier5l, Ifit2, Ifit3, Ifitm1, Ifitm3, Ifrd1, Igfbp3, Igfbp5, Igfbp7, Igsf11, Igsf6, Igtp, Il13ra1, Il17ra, Il18, Il1r2, Il1rap, Il3ra, Il4r, Il6st, Impact, Impdh2, Ina, Inmt, Inpp5d, Insr, Ints7, Ip6k2, Irak2, Irf2, Irf7, Irgm, Irs2, Isg15, Itga5 (PMID 19281266)
- Itga6, Itgam, Itgav, Itgb1, Itgb2, Itpkc, Iws1, Jam2, Jrk, Jun, Junb, Kat6a, Kcnj5, Kcnj8, Kcnn3, Kdelr3, Kdm2a, Kif22, Kif23, Klc1, Klf4, Klf5, Klf6, Klf7, Klhl41, Klk6, Knstrn, Kpna2, Kpna6, Kras, Krtdap, Lamc1, Lamc2, Lamp2, Lap3, Laptm5, Larp1b, Lbp, Lcn2, Lef1, Leprot, Lgals3bp, Lgi4, Lgmn, Lhfpl3, Lhfpl6, Limd1, Litaf, Lman2, Lmf2, Lmna, Lmnb1, Lmo7, Sh2b3, Loxl1, Loxl2, Lpcat3, Lrg1, Lrrc32, Lrrc42, Lrrc51, Lrrc75a, Lrrc8a, Lrrfip1, Lrrk1, Lsamp, Ltbp3, Ltbr, Lyl1, Lyn, Lysmd3, M6pr, Mad2l2, Maf, Mafb, Maff, Mafk, Mall, Man1b1, Map1lc3a, Map1lc3b, Map3k12, Map3k8, Map3k9, Map4k4, Map7d2, Mapk1ip1l, Mapkapk2, Mapkapk3, Mapre1, Marchf5, Masp1, Masp2, Mboat1, Mcam, Mcl1, Mcm2, Mcm6, Mdfic, Mdn1, Med13, Med23, Megf6, Mepe, Mest, Mfap4, Mgp, Mgst2, Mid1ip1, Mlec, Mmgt2, Mmp3, Mmp9, Mob1a, Mob3b, Mocs1, Mogat1, Moxd1, Mrc1, Mrc2, Mrto4, Msln, Msn, Mt1a, Mtch2, Mtdh, Mthfs, Mtmr10, Mustn1, Mvp, Mx1, Mx2, Mxd1, Mxra8, Myc, Myd88, Myh9, Myl12b, Mylip, Myo1e, Myo1f, Mzt2, N4bp1, Naaa, Naga, Nagk, Naprt, Nat1, Nat9, Nav2 (PMID 19281266)
- Ncan, Ncapd2, Ncapg2, Ncf4, Nckap1l, Nucleolin, Ndel1, Ndufa5, Necap2, Nectin2, Nectin3, Nedd9, Nefl, Nek6, Nes, Nf2, Nfe2l2, Nfil3, Nfkb1, Nfkb2, Nfkbia, Nfkbid, Nfkbiz, Niban2, Nid1, Nin, Ninj1, Nkain1, Nkd2, Nkx2-2, Nnat, Nol3, Nop56, Nos3, Npepl1, Npl, Npm1, Npy, Nqo1, Nr4a1, Nr4a2, Nr4a3, Nradd, Nrdc, Nrg1, Nrp1, Nrros, Nsd3, Nthl1, Ntrk2, Ntsr1, Nuak2, Nucks1, Nudt4, Nufip1, Numa1, Nup93, Nup98, Nus1, Nxf1, Nxn, Oaf, Oaz1, Odc1, Ogfrl1, Olfml2b, Olr1, Ophn1, Orc4, Osbp2, Osgin2, Otud1, Otulinl, Oxnad1, P2ry12, P3h4, P4ha3, P4hb, Pabpc1, Palm2akap2, Papola, Papss2, Pard3, Pard6a, Parp12, Parp14, Parp9, Parvb, Pawr, Pbk, Pbxip1, Pcbp2, Pcbp3, Pcdh1, Pcdh8, Pcf11, Pcna, Pcsk1, Pcsk5, Pctp, Pcyt1a, Pdcl3, Pdgfc, Pdlim1, Pdlim4, Pdlim7, Pdpn, Pdzrn3, Pea15, Peli1, Penk, Per1, Pex12, Pex5, Pf4, Cfp, Pfkfb3, Pgap2, Pgghg, Pgk1, Phf13, Phf23, Phlda3, Pi16, Picalm, Piezo1, Pimreg, Pithd1, Pla1a, Pla2g4a, Plat, Plaur, Plcb3, Plcd1, Plcd3, Pld1, Pld4, Plekhh2, Plekho1, Plin2, Plk2, Plk3, Plod1, Plod3, Plp2, Plpp1, Plscr3, Plxnb2, Pmepa1, Pmp22, Sag (PMID 19281266)
- Pnma8b, Pnoc, Pnpla8, Pnrc1, Podxl, Pola2, Polb, Pold1, Polr1d, Pomt1, Pomt2, Pon2, Ppard, Ppic, Ppig, Ppp1r14b, Ppp1r15a, Ppp1r18, Ppp1r3c, Ppp1r8, Ppp4r1, Prc1, Prdm2, Prex1, Prkar2a, Prkrip1, Prkx, Procr, Pros1, Prr13, Prrc1, Prrc2c, Prtfdc1, Prx, Psip1, Psmb8, Psmb9, Psmc6, Ptbp1, Ptger3, Ptges, Ptgfrn, Ptgs2, Pthlh, Ptpn6, Ptpn7, Ptprc, Ptprf, Ptprn, Ptrh1, Pttg1ip, Purb, Pvr, Pxn, Pycr1, Qprt, R3hdm1, Rab11a, Rab13, Rab27b, Rab31, Rab3il1, Rab7b, Rac2, Racgap1, Ralgapa1, Rarres1, Rasgrf1, Rasl11b, Rassf1, Rassf4, Rbbp6, Rbm14, Rbm3, Rbm4b, Rbm8a, Rbms1, Rbms2, Rbp1, Rbpj, Rbpms, Rcan1, Rcan2, Rcc2, Rcsd1, Rdh10, Rdh5, Rell1, Relt, Rem2, Ret, Rgl2, Rgs19, Rgs2, Rgs4, Rgs7bp, Rhbdf2, Rheb, Rhoa, Rhobtb1, Rhoc, Rhoj, Rhoq, Rig1, Rin3, Ripk1, Ripk2, Ripk4, Rlf, Rlim, Rln1, Rnaset2, Rnd2, Rnd3, Rnf128, Rnf213, Rnh1, Rora, Rpl7, Rpl7a, Rplp0, Rps2, Rps4x, Rps6ka1, Rps6ka4, Rras, Rrbp1, Rrm2, Rrp1, RT1-CE12, Runx1, Rwdd4, Rxra, S100a3, S1pr2, S1pr3, Samd4b, Sar1a, Sardh, Sat1, Sbno2, Sc5d, Scamp1, Scamp2, Scamp5, Scara3, Scg2, Scpep1, Sdad1, Sdc1 (PMID 19281266)
- Sdc2, Sdc4, Sec22b, Sec63, Septin6, Septin9, Serinc1, Serinc2, Serpinb1a, Serpinb2, Serpine1, Serpinf1, Serping1, Serpinh1, Sertad1, Sesn3, Setd5, Sf1, Sf3b1, Sfrp1, Sfrp4, Sh3glb1, Sh3rf1, Shc1, Shisa5, Shkbp1, Shmt2, Siah2, Sik1, Sik2, Sipa1, Skap2, Sla, Slamf9, Slc12a9, Slc15a3, Slc16a1, Slc16a3, Slc1a2, Slc22a4, Slc25a25, Slc25a3, Slc29a3, Slc2a5, Slc30a7, Slc31a2, Slc35a2, Slc35b2, Slc39a1, Slc39a6, Slc41a2, Slc41a3, Slc43a2, Slc44a1, Slc44a2, Slc66a1, Slc66a3, Slc6a17, Slc7a1, Slco2b1, Slco4a1, Slfn9, Slit3, Smad1, Smad2, Smagp, Smarca5, Smg7, Snrpb, Snu13, Snx18, Snx9, Socs3, Socs6, Sowahc, Sox11, Sox12, Sox4, Sox9, Sp110, Sp140, Sp2, Spag4, Sparc, Spata20, Sphk1, Spint1, Sprr1a, Spry1, Spry2, Spsb1, Spsb2, Spty2d1, Srf, Srgap2, Srgn, Srm, Srprb, Srsf2, Srxn1, Ss18, Ssc5d, Ssr1, St13, Stac2, Stat1, Stat3, Stat5a, Stbd1, Stc2, Stk10, Stk40, Stom, Stt3a, Stt3b, Stx4, Styxl1, Sumf2, Sumo3, Surf4, Svep1, Syde1, Syngr1, Syngr2, Synm, Syt4, Tac1, Taf11, Taf9b, Tagln, Tagln2, Tal1, Tap1, Tas1r2, Tax1bp3, Tbc1d1, Tbc1d14, Tbpl1, Tcf19, Tcn2, Tent5b, Tep1, Tes, Tex261, Tfdp2, Tgfbi, Tgif1, Tgm2, Thbs1, Tifa (PMID 19281266)
- Tifab, Timeless, Timp2, Tiparp, Tk1, Tle3, Tlk2, Tln1, Tlr7, Tm4sf1, Tm6sf1, Tmbim1, Tmed10, Tmem100, Tmem134, Tmem140, Tmem167b, Tmem238, Tmem33, Tmem35a, Tmem39a, Tmem43, Tmem63a, Tmem86a, Tmem88, Tmlhe, Tmod2, Tmod3, Tnc, Tnf, Tnfaip6, Tnfrsf12a, Tnfrsf19, Tnfrsf1a, Tnfrsf9, Tnfsf12, Tnfsf13, Tnfsf9, Tnip2, Tnpo1, Tomm20, Tomm70, Tor1aip2, Tp53rkb, Tpm1, Tpm2, Tpm3, Tpm4, Tpp1, Tppp3, Tpt1, Trabd, Traf7, Trem2, Trim25, Trim5, Trip10, Trmt10c, Tsc22d1, Tsga10, Tsga13, Tsku, Tspan5, Tspo, Tspyl2, Tssc4, Ttc17, Ttc39b, Ttc9, Tubb2b, Tubb6, Tufm, Tvp23b, Txnl1, U2af2, Uap1, Uap1l1, Ube2c, Ube2d3, Ube2j1, Ube2t, Ube2z, Ubfd1, Ubr7, Ucp2, Unc45a, Unc5c, Unc93b1, Usp18, Usp27x, Usp36, Usp38, Usp49, Vamp4, Vamp5, Vasp, Vat1, Vcan, Vcl, Vgf, Vim, Vip, Vkorc1l1, Vps37b, Vps4b, Vwa1, Wdhd1, Wdr45b, Wls, Wscd1, Wwtr1, Xirp1, Xkr5, Yae1, Ypel4, Zbtb10, Zbtb4, Zdhhc18, Zdhhc5, Zfand3, Zbtb35, Zfp281, Zfp36, Zfp36l1, Zfp36l2, Zfp423, Zfp703, Zkscan5, Zng1a, Zrsr2-ps1, Zyx (PMID 19281266)
- Orm1 (PMID 17497759)

The compound results in decreased expression of mRNA:
- Aasdh, Abca8, Abcb10, Abcd2, Abcg2, Abhd3, Abhd6, Abi2, Ablim3, Abraxas2, Acad11, Acbd4, Acin1, Aco1, Acot9, Acp2, Acsf3, Acsl6, Actl6b, Adam11, Adap2, Adck2, Adgrb3, Adhfe1, Adk, Adnp, Adra1d, Afg1l, Agt, Ahcyl2, Aifm1, Aifm3, Ak4, Akap7, Akr7a2, Alad, Aldh1a1, Aldh1b1, Aldoc, Alg5, Alkbh2, Alkbh4, Alkbh6, Amacr, Amz2, Anapc10, Ankrd13d, Ankrd16, Ankrd34a, Ankrd52, Ano3, Anpep, Ap3m1, Ap4b1, Apba1, Apbb3, Arfip1, Arg1, Arg2, Arhgap39, Arhgef25, Arhgef4, Arid4a, Arih1, Arl3, Arl4c, Armc1, Armc10, Armcx6, Art3, Arvcf, Asb8, Asph, Asphd2, Asrgl1, Ass1, Astn1, Atg14, Atg4c, Atmin, Atoh8, Atp10a, Atp13a5, Atp2b1, Atp5f1c, Atp5me, Atp5po, Atp6v0e2, Atp6v1d, Atpaf2, Atpsckmt, Auh, B3galt4, B3gat2, B3gnt6, B4galnt1, Baiap2, Banp, Baz1b, Bbs12, Bbs4, Bbs9, Bcap31, Bcat2, Bcl11b, Bet1l, Bhlhe22, Syt17, Bles03, Bloc1s5, Bmyc, Bnc2, Bok, Boll, Brd3, Bri3, Brinp2, Brms1l, Brox, Bub3, Bud31, C1qtnf2, C2cd3, Cabyr, Cacna2d4, Calhm2, Camk2b, Camkk1, Camkk2, Camkv, Cant1, Capn10, Ca11, Ca7, Ccdc134, Ccdc28a, Ccdc40, Ccdc51, Cfap184, Ccl27, Ccn3, Ccnb1, Ccng2, Ccnq, Ccpg1, Cct8, Cdc26, Cdc40, Cdca4, Cdh10 (PMID 19281266)
- Cdh15, Cep41, Cep68, Cept1, Cetn2, Chchd10, Chd3, Chn1, Chrd, Chst12, Chst15, Cilk1, Cirsr, Cldn12, Clmp, Clns1a, Cmas, Cmklr1, Cmpk2, Cnst, Cntn6, Cobl, Cog8, Coil, Coq10a, Coq8a, Syne1, Cpne7, Cpt1c, Cptp, Crebbp, Crebl2, Crip2, Crtac1, Cryga, Crym, Cryzl1, Csgalnact1, Ctdspl, Ctnna2, Ctnnbl1, Ctps2, Cxcl12, Cxcr1, Cxxc5, Cyld, Cyp4f1, Cyp4f4, Cyth3, Cyyr1, Dact2, Dag1, Dapk1, Dcaf6, Dcakd, Dcdc2a, Dcps, Dctd, Dctn5, Ddc, Ddit3, Ddit4l, Ddx20, Ddx25, Deaf1, Degs2, Det1, Dgkz, Dhodh, Dhrs7b, DLEU2, Dll4, Dnajb13, Dnajc12, Dnajc6, Dnajc8, Dnal4, Dnmt1, Dnpep, Dok4, Dolpp1, Dpf3, Dph6, Dpp10, Dpyd, Drp2, Dtnb, Dtwd1, Dus3l, Dzip3, Echdc2, Echs1, Eef2k, Efnb3, Egfl6, Egflam, Ehbp1, Eid2, Elk4, Elovl6, Elp2, Emcn, Emg1, Engase, Enox2, Ephb2, Ephb3, Ephx4, Epn2, Ercc3, Ercc4, Etfdh, Evl, Ext2, Extl1, F8a1, Fads3, Fam110b, Fam124a, Fam149b1, Fam180a, Mims1, Fam76a, Sack1d, Fancl, Fars2, Farsb, Fastkd3, Fbxl15, Fbxl4, Fbxl6, Fbxo3, Fbxo4, Fcgrt, Fdft1, Fdps, Fdx2, Fdxacb1, Fgd5, Fgfr1op2, Fibcd1, Fibp, Fkbp11, Fkbpl, Flrt3, Fn3k, Fndc5, Fntb, Folh1, Foxp4 (PMID 19281266)
- Frg1, Fto, Fuca2, Fxyd7, Fzd2, G6pc3, Gabarapl2, Gabra5, Galnt13, Gatc, Gcdh, Gdf10, Gdpd1, Gemin4, Gemin8, Get1, Ggh, Git2, Gli2, Gli4, Glra2, Glyctk, Gmpr2, Gna14, Gnal, Gnb5, Gng3, Gnpat, Golga5, Gpank1, Gpatch1, Gpld1, Gpr12, Gpr149, Gpr162, Gpr21, Gpr6, Gprasp2, Gprin1, Gps2, Gpt, Grm1, Grm2, Gse1, Gsta3, Gstm1, Gstm3, Qtman, Gtf2h3, Gucy1a1, Gyg1, Gzmm, Hadhb, Haghl, Hapln1, Hars2, Hebp2, Hes5, Hey1, Higd1a, Hmgb3, Hmgxb4, Homez, Hpca, Hs1bp3, Hsd17b13, Hspbap1, Htr1a, Htr5b, Htra2, Htra3, Icam5, Idh1, Idh2, Ifngr1, Ift46, Ift70b, Il16, Il34, Ilkap, Ing3, Inka2, Ints10, Irak1bp1, Isca1, Itgbl1, Itih3, Itm2c, Itpka, Itpr1, Jpt1, Jrk, Kalrn, Kbtbd4, Kcnd1, Kcnip2, Kcnip4, Kcnk2, Kcnmb4, Kcns3, Kdelr3, Kdm8, Kidins220, Kif16b, Kifap3, Kifc2, Klhl20, Klhl23, Klhl26, Ksr1, Kyat3, Lactb2, Lamp5, Larp7, Lars2, Ldb2, Ldhb, Lime1, Lin7b, Lipt2, Lmo3, Lmo7, Lnx1, Lrba, Lrfn5, Lrp12, Lrp1b, Lrrc14, Lrrc20, Lrrc24, Lrrc28, Lrrc4c, Lrrn2, Lsm10, Lta4h, Ltk, Lzts1, Madd, Man1c1, Map2k6, Mapt, Marchf2, Mavs, Mblac1, Mcrs1, Me3, Mecom, Med17, Men1, Mesd, Mettl22 (PMID 19281266)
- Slc33a2, Mgll, Mindy2, Mindy3, Mkks, Mlh3, Mmel1, Mob1b, Mog, Mogs, Morn4, Mppe1, Mpped1, Mpped2, Mpv17l, Mri1, Mro, Mrpl14, Mrpl18, Mrpl2, Mrpl21, Mrpl38, Mrpl4, Mrpl49, Mrpl51, Mrps11, Mrps14, Mrps15, Mrps24, Mrrf, Mrtfa, Mterf2, Mtfmt, Mtfr1l, Mtmr4, Mtss1, Mxd4, Mycbp2, Mycl, Myo5b, Myom2, Myt1, Hemk2, Naa35, Nadk, Napa, Napb, Nars2, Nat8f3, Ncald, Ncapd3, Ncoa7, Ndrg3, Ndst2, Ndufa7, Ndufa8, Ndufa9, Ndufb3, Nelfa, Ngly1, Ngrn, Nherf4, Nhlh1, Nipsnap1, Nmb, Nme7, Nol6, Nova1, Nprl2, Nprl3, Npy5r, Nr4a2, Nrf1, Nrgn, Nrip3, Nrtn, Ntf3, Nub1, Nubp1, Nudt16l1, Nudt5, Nufip1, Nup35, Nup37, Nxpe4, Nxph1, Ocln, Ogdh, Ogg1, Olfml3, Ophn1, Oprl1, Orc4, Osbpl2, Otub1, Otub2, P2ry13, P2ry14, Pacc1, Paip2, Paox, Papolg, Parp1, Parp2, Patz1, Pcdh19, Pcmt1, Pdcd11, Pde4a, Pde6d, Pdhb, Pdpr, Pecr, Per2, Pex1, Pex11b, Pex12, Pgap6, Pgrmc2, Phf10, Phf12, Phlda2, Phyhip, Pigh, Pigu, Pip4k2c, Pitpnm2, Pkia, Plcxd2, Pld3, Plk5, Plpp7, Plppr1, Plxdc2, Plxnb1, Pmm1, Pms1, Pnck, Pnlip, Pomk, Pop7, Porcn, Ppl, Ppp1r7, Ppp2r3c, Ppp2r5c, Ppp3ca, Pqbp1, Prdm2, Prkag1 (PMID 19281266)
- Prom1, Prpf4, Prpsap2, Prr12, Psmc3ip, Psmc5, Psmg1, Psmg2, Ptcd2, Ptcd3, Ptdss1, Ptdss2, Ptk2b, Ptprk, Ptprr, Pura, Pvalb, Pwwp2b, Pwwp3a, Pwwp3b, Pycr2, Pygb, Pygm, Qrsl1, Rab26, Rab34, Rab3d, Rab40b, Rabgap1l, Rabif, Rad52, Rala, Ralgps2, Ralyl, Ramp2, Rarres2, Rasa3, Rasal1, Rasgef1a, Rasl10a, Rbm24, Rbm5, Rem1, Rexo4, Rfc1, Rfc5, Rflnb, Rgs5, Rhbdd3, Rlbp1, Rmnd1, Rmnd5b, Rnf112, Rnf182, Rnf41, Rnf6, Rngtt, Rnpep, Rpa2, Rpp25, Rps8, Rspo3, Rtn4r, Rufy2, Rwdd2a, Rwdd2b, Rwdd3, Ryr1, S100b, Sall2, Scg5, Scn3b, Sdhaf3, Sdhd, Sec14l2, Sec22a, Selenbp1, Sema4a, Sephs2, Septin6, Septin8, Septin9, Serpinb5, Serpinb6b, Serpinb9, Setd6, Sfxn4, Sh3gl2, Shbg, Shisa7, Shroom2, Sidt1, Sirt3, Skic8, Slc16a13, Slc17a5, Slc1a6, Slc22a8, Slc2a8, Slc30a6, Slc33a1, Slc35b4, Slc35c1, Slc35f4, Slc35g2, Slc39a8, Slc46a1, Slc46a3, Slc47a1, Slc4a1ap, Slc52a2, Slc7a4, Slc8a2, Slc9a2, Slc9a5, Slco1a4, Slco1c1, Slx1b, Smarcal1, Smarcb1, Smarcd2, Smarce1, Smpdl3b, Snap29, Snapc5, Snn, Snta1, Snx32, Sorl1, Sowaha, Sox18, Spag7, Spart, Spata7, Spats2l, Speg, Spg21, Spin2a, Sppl3, Spryd4, Srbd1, Srebf2, Sstr3, St3gal3, St3gal5, St6gal2, St6galnac2, St7l, Stard8, Stmn3 (PMID 19281266)
- Ston2, Strada, Stx12, Suclg1, Sult1d1, Supt7l, Swsap1, Sybu, Syn2, Syndig1, Syt16, Taf11, Taf7, Taf8, Tarbp2, Tas1r2, Tasp1, Tbc1d13, Tbc1d2b, Tbx18, Telo2, Thap11, Thap3, Thra, Thrap3, Thsd7b, Tia1, Tiam1, Timm44, Tlcd1, Tln2, Tm7sf2, Tm9sf1, Tmco6, Tmem109, Tmem119, Tmem138, Tmem14a, Tmem161a, Tmem164, Tmem177, Tmem184c, Tmem186, Tmem19, Tmem204, Tmem216, Tmem38a, Tmem50b, Tmem53, Tmem60, Tmem80, Tmem9, Tnfaip8, Tnks2, Tnnc2, Tomm22, Top1mt, Tor2a, Traf4, Traip, Trim23, Trim32, Trim54, Trmt1, Trmt1l, Trmt5, Trpt1, Trpv2, Trub1, Tspan17, Tspan8, Tssc4, Ttc22, Ttc5, Ttc8, Ttc9c, Ttpa, Ttyh1, Tuba4a, Tubb2a, Tubg1, Tubgcp6, Tulp3, Twnk, Txndc16, Tyw3, Uba52, Ubac1, Ubiad1, Ubl4a, Ubl7, Unc50, Usp35, Vangl2, Vash1, Vps13d, Vps26c, Vps50, Wdr11, Wdr24, Wdr33, Wdr47, Wdr48, Wdr5b, Wdr89, Wnt4, Wnt5a, Wnt7a, Wnt9a, Xylt2, Ybey, Ydjc, Zbtb45, Zbtb49, Zbtb5, Zbtb9, Zc3h6, Zc3h8, Zc4h2, Zcchc12, Zdhhc13, Zdhhc16, Zdhhc4, Zdhhc6, Zfand2b, Zfhx4, Zfp105, Zfp112, Zfp133, Zfp212, Zfp3, Zfp316, Zfp346, Zfp365, Zfp426, Zfp445, Zfp467, Zfp524, Zfp57, Zfp59, Zfp644, Zfp763, Zfp821, Zfp90, Zfpm2, Zftraf1, Zfyve21, Zic3, Zic4, Zmynd8 (PMID 19281266)
- Zswim1 (PMID 19281266)

The compound results in increased expression of protein:
- Atg5, Sqstm1 (PMID 31102696)
- Capn1 (PMID 21439362)
- Fos (PMID 21971501)
- Il1b (PMID 23692952)
- Ptgs2 (PMID 20600289)

The compound results in increased phosphorylation of protein:
- Mapk1, Mapk3, Mapk14, Mapk8 (PMID 21971501)
- Myc (PMID 18041744)
- Nefh (PMID 21439362)

The compound affects the phosphorylation of protein:
- Creb1, Jun, Rela (PMID 21971501)

The compound results in decreased activity of protein:
- Ache (PMID 1609424)
- Bche (PMID 20816720)

The compound affects the expression of mRNA:
- Bax, Fos (PMID 21971501)

Interactions in context:
- 1-(2-(2-thienyl)-2-adamantyl) morpholine inhibits the reaction [the compound results in decreased activity of ACHE protein] (PMID 16167315)
- asoxime chloride inhibits the reaction [Memantine inhibits the reaction [the compound results in decreased activity of ACHE protein]] (PMID 30682440)
- asoxime chloride inhibits the reaction [the compound results in decreased activity of ACHE protein] (PMID 18547554, 30682440)
- asoxime chloride promotes the reaction [Physostigmine inhibits the reaction [the compound results in decreased activity of ACHE protein]] (PMID 30682440)
- asoxime chloride promotes the reaction [Pyridostigmine Bromide inhibits the reaction [the compound results in decreased activity of ACHE protein]] (PMID 30682440)
- Memantine inhibits the reaction [the compound results in decreased activity of ACHE protein] (PMID 30682440)
- Physostigmine inhibits the reaction [the compound results in decreased activity of ACHE protein] (PMID 22310180, 30682440)
- Pyridostigmine Bromide inhibits the reaction [the compound results in decreased activity of ACHE protein] (PMID 30682440)
- [the compound results in decreased activity of ACHE protein] which results in increased abundance of Acetylcholine (PMID 19100287)
- [tariquidar co-treated with asoxime chloride co-treated with Atropine] inhibits the reaction [the compound results in decreased activity of ACHE protein] (PMID 21600273)
- [asoxime chloride co-treated with Atropine co-treated with Diazepam] affects the reaction [the compound affects the expression of BAX mRNA] (PMID 21971501)
- [asoxime chloride co-treated with Atropine co-treated with Diazepam] affects the reaction [the compound affects the phosphorylation of CREB1 protein] (PMID 21971501)
- [asoxime chloride co-treated with Atropine co-treated with Diazepam] affects the reaction [the compound results in increased expression of FOS protein] (PMID 21971501)
- [asoxime chloride co-treated with Atropine co-treated with Diazepam] affects the reaction [the compound affects the phosphorylation of JUN protein] (PMID 21971501)
- [asoxime chloride co-treated with Atropine co-treated with Diazepam] affects the reaction [the compound results in increased phosphorylation of MAPK1 protein] (PMID 21971501)
- [asoxime chloride co-treated with Atropine co-treated with Diazepam] affects the reaction [the compound results in increased phosphorylation of MAPK14 protein] (PMID 21971501)
- [asoxime chloride co-treated with Atropine co-treated with Diazepam] affects the reaction [the compound results in increased phosphorylation of MAPK3 protein] (PMID 21971501)
- [asoxime chloride co-treated with Atropine co-treated with Diazepam] affects the reaction [the compound results in increased phosphorylation of MAPK8 protein] (PMID 21971501)
- [asoxime chloride co-treated with Atropine co-treated with Diazepam] affects the reaction [the compound affects the phosphorylation of RELA protein] (PMID 21971501)

Effects on cell and tissue processes:
- Midazolam inhibits the reaction [the compound results in decreased acetylcholine catabolic process], in Cerebrospinal Fluid (PMID 27329284)
- N(6)-cyclopentyladenosine inhibits the reaction [the compound results in decreased acetylcholine catabolic process], in Cerebrospinal Fluid (PMID 27329284)
- the compound results in decreased acetylcholine catabolic process, in Cerebrospinal Fluid (PMID 27329284)
- Midazolam inhibits the reaction [the compound results in increased acetylcholine secretion], in Cerebrospinal Fluid (PMID 27329284)
- N(6)-cyclopentyladenosine inhibits the reaction [the compound results in increased acetylcholine secretion], in Cerebrospinal Fluid (PMID 27329284)
- the compound results in increased acetylcholine secretion, in Cerebrospinal Fluid (PMID 27329284)
- [the compound co-treated with Atropine co-treated with Ketamine] results in increased adult locomotory behavior (PMID 26205086)
- the compound results in decreased adult locomotory behavior (PMID 26205086)
- 2-(phosphonomethyl)pentanedioic acid inhibits the reaction [the compound results in increased cell death], in Amygdala, Neurons (PMID 25825357)
- 2-(phosphonomethyl)pentanedioic acid inhibits the reaction [the compound results in increased cell death], in Entorhinal Cortex, Neurons (PMID 25825357)
- 2-(phosphonomethyl)pentanedioic acid inhibits the reaction [the compound results in increased cell death], in Piriform Cortex, Neurons (PMID 25825357)
- isospaglumic acid inhibits the reaction [the compound results in increased cell death], in Amygdala, Neurons (PMID 25825357)
- isospaglumic acid inhibits the reaction [the compound results in increased cell death], in Entorhinal Cortex, Neurons (PMID 25825357)
- isospaglumic acid inhibits the reaction [the compound results in increased cell death], in Piriform Cortex, Neurons (PMID 25825357)
- N-acetylaspartyl-beta-linked glutamate inhibits the reaction [the compound results in increased cell death], in Amygdala, Neurons (PMID 25825357)
- N-acetylaspartyl-beta-linked glutamate inhibits the reaction [the compound results in increased cell death], in Entorhinal Cortex, Neurons (PMID 25825357)
- N-acetylaspartyl-beta-linked glutamate inhibits the reaction [the compound results in increased cell death], in Piriform Cortex, Neurons (PMID 25825357)
- the compound results in increased cell death, in Amygdala, Neurons (PMID 25825357)
- the compound results in increased cell death, in Entorhinal Cortex, Neurons (PMID 25825357)
- the compound results in increased cell death, in Piriform Cortex, Neurons (PMID 25825357)
- MB327 analog inhibits the reaction [the compound results in decreased diaphragm contraction], in Diaphragm (PMID 29024789)
- MB327 inhibits the reaction [the compound results in decreased diaphragm contraction], in Diaphragm (PMID 29024789)
- the compound results in decreased diaphragm contraction, in Diaphragm (PMID 29024789)
- the compound results in increased DNA hypermethylation, in Piriform Cortex (PMID 31102696)
- the compound results in increased DNA hypermethylation, in Hippocampus (PMID 31102696)
- the compound results in increased DNA hypomethylation, in Piriform Cortex (PMID 31102696)
- the compound results in increased DNA hypomethylation, in Hippocampus (PMID 31102696)
- 5'-chloro-5'-deoxy-N6-(norborn-2-yl)adenosine affects the reaction [the compound affects heat dissipation], in Body Regions (PMID 33631229)
- N(6)-cyclopentyladenosine affects the reaction [the compound affects heat dissipation], in Body Regions (PMID 33631229)
- N(6)-cyclopentyladenosine analog affects the reaction [the compound affects heat dissipation], in Body Regions (PMID 33631229)
- the compound affects heat dissipation, in Body Regions (PMID 33631229)
- 5'-chloro-5'-deoxy-N6-(norborn-2-yl)adenosine affects the reaction [the compound affects learning] (PMID 33631229)
- N(6)-cyclopentyladenosine affects the reaction [the compound affects learning] (PMID 33631229)
- N(6)-cyclopentyladenosine analog affects the reaction [the compound affects learning] (PMID 33631229)
- the compound affects learning (PMID 33631229)
- Memantine inhibits the reaction [the compound results in increased negative regulation of neuromuscular synaptic transmission], in Diaphragm, Neuromuscular Junction (PMID 30682440)
- Physostigmine inhibits the reaction [the compound results in increased negative regulation of neuromuscular synaptic transmission], in Diaphragm, Neuromuscular Junction (PMID 30682440)
- Pyridostigmine Bromide inhibits the reaction [the compound results in increased negative regulation of neuromuscular synaptic transmission], in Diaphragm, Neuromuscular Junction (PMID 30682440)
- the compound results in increased negative regulation of neuromuscular synaptic transmission, in Diaphragm, Neuromuscular Junction (PMID 30682440)
- the compound results in increased positive regulation of corticosterone secretion, in Blood (PMID 26205086)
- the compound results in increased positive regulation of histone acetylation, in Piriform Cortex (PMID 31102696)
- the compound results in increased positive regulation of histone acetylation, in Hippocampus (PMID 31102696)
- alpha-Linolenic Acid inhibits the reaction [the compound results in increased positive regulation of neuron death], in Brain (PMID 26386148)
- the compound results in increased positive regulation of neuron death, in Brain (PMID 26386148)
- the compound results in increased positive regulation of neuron death, in Thalamus (PMID 29596688)
- the compound results in increased positive regulation of neuron death, in Piriform Cortex (PMID 29596688)
- the compound results in increased positive regulation of neuron death, in Amygdala (PMID 29596688)
- the compound results in increased protein lipidation involved in autophagosome assembly, in Piriform Cortex (PMID 31102696)
- the compound results in increased protein lipidation involved in autophagosome assembly, in Hippocampus (PMID 31102696)
- 5'-chloro-5'-deoxy-N6-(norborn-2-yl)adenosine affects the reaction [the compound affects regulation of heart rate], in Cardiovascular System (PMID 33631229)
- N(6)-cyclopentyladenosine affects the reaction [the compound affects regulation of heart rate], in Cardiovascular System (PMID 33631229)
- N(6)-cyclopentyladenosine analog affects the reaction [the compound affects regulation of heart rate], in Cardiovascular System (PMID 33631229)
- the compound affects regulation of heart rate, in Cardiovascular System (PMID 33631229)
- [asoxime chloride results in decreased response to toxic substance] which results in decreased susceptibility to the compound, in Body Regions (PMID 30682440)
- [[Atropine co-treated with asoxime chloride] results in decreased response to toxic substance] which results in decreased susceptibility to the compound, in Body Regions (PMID 30682440)
- Atropine promotes the reaction [[Memantine results in decreased response to toxic substance] which results in decreased susceptibility to the compound], in Body Regions (PMID 30682440)
- [Atropine results in decreased response to toxic substance] which results in decreased susceptibility to the compound, in Body Regions (PMID 30682440)
- [[Memantine co-treated with Physostigmine] results in decreased response to toxic substance] which results in decreased susceptibility to the compound, in Body Regions (PMID 30682440)
- [[Memantine co-treated with Pyridostigmine Bromide] results in decreased response to toxic substance] which results in decreased susceptibility to the compound, in Body Regions (PMID 30682440)
- [Memantine results in decreased response to toxic substance] which results in decreased susceptibility to the compound, in Body Regions (PMID 30682440)
- [Physostigmine results in decreased response to toxic substance] which results in decreased susceptibility to the compound, in Body Regions (PMID 30682440)
- [Pyridostigmine Bromide results in decreased response to toxic substance] which results in decreased susceptibility to the compound, in Body Regions (PMID 30682440)
- 5'-chloro-5'-deoxy-N6-(norborn-2-yl)adenosine inhibits the reaction [the compound results in decreased righting reflex], in Body Regions (PMID 33631229)
- N(6)-cyclopentyladenosine analog inhibits the reaction [the compound results in decreased righting reflex], in Body Regions (PMID 33631229)
- N(6)-cyclopentyladenosine inhibits the reaction [the compound results in decreased righting reflex], in Body Regions (PMID 33631229)
- the compound results in decreased righting reflex, in Body Regions (PMID 33631229)
- Nimodipine inhibits the reaction [the compound results in increased vasoconstriction], in Diaphragm, Blood Vessels (PMID 14649325)
- the compound results in increased vasoconstriction, in Abdomen, Skin, Blood Vessels (PMID 14649325)
- the compound results in increased vasoconstriction, in Diaphragm, Blood Vessels (PMID 14649325)

Compound: Soman (MeSH D012999)
